RPS6KL1 (Homo sapiens): relations recorded in HumanCyc
The pairs below are inferred automatically from reactions and complexes. Any citations are for those, not for the pair itself.

RPS6KL1 catalyses a step that follows the step catalysed by OGA [PMID 11788610].